# Ubiquitous AP-1 Adaptor complex, sigma1b variant
Organism: Mus musculus
Complex Portal accession: CPX-5142
Also called: AP-1 complex; AP-1A complex; AP-1 complex, sigma1b variant; Adaptor protein complex 1
Assembly: Heterotetramer

Adaptor complex that orchestrates the formation of membrane coats that mediate cargo selection and vesicle budding, for example by linking clathrin to the membrane surface of trans-Golgi network vesicles. Also recruits proteins involved in downstream vesicle functions such as motility, vesicle tethering and fusion with the target organelle. Required for the biogenesis of specialised organelles of the endosomal-lysosomal system, such as melanosomes and platelet dense granules. Once Rab32 (Q9CZE3) and Rab38 (Q8QZZ8) are activated by BLOC-3 (CPX-5083), they interact with AP-3 (CPX-5145 and CPX-5146), AP-1 and BLOC-2 (CPX-5084) complexes which function as adaptor complexes on early/recycling endosome tubules, where cargoes are loaded into vesicles or transport intermediates and transported to nascent melanosomes and platelet dense granules.

Properties: Member of the adaptor protein (AP) complex family, which includes AP-1, AP-2, AP-3, AP-4 and AP-5 complex. All AP complexes are made of four different types of adaptin chains: one small sigma chain; one medium mu chain; and two large chains, a beta and gamma in AP-1, alpha in AP-2, delta in AP-3, epsilon in AP-4 and zeta in AP-5. AP complexes also share similar structure, constituted of an 90 x 70 x 70 A globular core or head flanked by two approximately 30 A globular appendages or ears. The stalk or hinge that joins the head to the ears is thought to be flexible because the disposition of the ears with respect to the head can vary.

Gene Ontology: vesicle-mediated transport (GO:0016192); lysosomal membrane (GO:0005765); AP-1 adaptor complex (GO:0030121); trans-Golgi network membrane (GO:0032588); clathrin binding (GO:0030276); early endosome (GO:0005769); platelet dense granule organization (GO:0060155); melanosome assembly (GO:1903232); cargo adaptor activity (GO:0140312)

Components:
1. Ap1b1 (AP-1 complex subunit beta-1, UniProt O35643), 1 copy
2. Ap1g1 (AP-1 complex subunit gamma-1, UniProt P22892), 1 copy
3. Ap1m1 (AP-1 complex subunit mu-1, UniProt P35585), 1 copy
4. Ap1s2 (AP-1 complex subunit sigma-2, UniProt Q9DB50), 1 copy

Evidence: biological system reconstruction evidence based on inference from background scientific knowledge used in manual assertion (ECO:0005547)
References: PMID 19057675, PMID 25387275, PMID 23247405, PMID 10611976